Regulator: ZNF503 (zinc finger protein 503)
Organism: Homo sapiens
Source: CollecTRI2
Regulator class: DNA-binding transcription factor
Content: signed links from curated resources and from text mining of abstracts (ExTRI2); counts in brackets are statements of an increase or a decrease

Activated targets (7):
- BMP4 (bone morphogenetic protein 4): ExTRI2; PMID 37497597
- FGF10 (fibroblast growth factor 10): ExTRI2; PMID 37497597
- GLI3 (GLI family zinc finger 3): ExTRI2; PMID 37497597
- LEF1 (lymphoid enhancer binding factor 1): ExTRI2; PMID 37497597
- MEIS2 (Meis homeobox 2): ExTRI2; PMID 35156680
- RARB (retinoic acid receptor beta): ExTRI2; PMID 20735826
- WNT2 (Wnt family member 2): ExTRI2; PMID 37497597

Repressed targets (4):
- ZNF503 (zinc finger protein 503): GOA; PMID 20735826
- CDH1 (cadherin 1): SIGNOR (0 up, 3 down); PMID 25538248
- GATA3 (GATA binding protein 3): ExTRI2, SIGNOR (0 up, 7 down); PMID 28258171, 31312355, 37036735
- GFAP (glial fibrillary acidic protein): ExTRI2; PMID 32291340
